MNXR159689: reaction in the MetaNetX namespace

Reaction: S-lactoyl-glutathione = methylglyoxal + glutathione
Not balanced or not checked.
Compounds:
- S-lactoyl-glutathione (MNXM1093266; biggM:lacgth)
- methylglyoxal (MNXM310; chebi:17158), C3H4O2, charge 0, SMILES CC(=O)C=O
- glutathione (MNXM490899; chebi:57925), C10H16N3O6S, charge -1, SMILES [NH3+][C@@H](CCC(=O)N[C@@H](CS)C(=O)NCC(=O)[O-])C(=O)[O-]

The same reaction in each source database:
- BiGG MLG: S-lactoyl-glutathione = Reduced glutathione + H+ + Methylglyoxal
